EC 2.4.2.55: nicotinate D-ribonucleotide:phenol phospho-D-ribosyltransferase (BRENDA)
Reaction: nicotinate D-ribonucleotide + phenol = nicotinate + phenyl 5-phospho-alpha-D-ribofuranoside
Class: Transferases > Glycosyltransferases > Pentosyltransferases
Synonyms: ArsAB
BRENDA pathways: vitamin B12 metabolism
KEGG pathways: Porphyrin metabolism
MetaCyc pathways: 4-methylphenyl adenosylcobamide biosynthesis from adenosylcobinamide-GDP; adenosylcobalamin biosynthesis from adenosylcobinamide-GDP I; phenyl adenosylcobamide biosynthesis from adenosylcobinamide-GDP; superpathway of adenosylcobalamin salvage from cobinamide I; superpathway of adenosylcobalamin salvage from cobinamide II

Chan, C.H.; Escalante-Semerena, J.C. ArsAB, a novel enzyme from Sporomusa ovata activates phenolic bases for adenosylcobamide biosynthesis (2011), Mol. Microbiol., 81, 952-967.
Organisms: Sporomusa ovata
Natural substrates and products: beta-nicotinate D-ribonucleotide + 4-cresol -> nicotinate + 4-methylphenyl 5-phospho-alpha-D-ribofuranoside (the enzyme is involved in the biosynthesis of phenolic cobamides in Sporomusa ovata); beta-nicotinate D-ribonucleotide + 5,6-dimethylbenzimidazole -> nicotinate + alpha-ribazole 5'-phosphate (the enzyme is involved in the biosynthesis of phenolic cobamides in Sporomusa ovata); beta-nicotinate D-ribonucleotide + phenol -> nicotinate + phenyl 5-phospho-alpha-D-ribofuranoside (the enzyme is involved in the biosynthesis of phenolic cobamides in Sporomusa ovata)
Substrates and products: beta-nicotinate D-ribonucleotide + 4-cresol -> nicotinate + 4-methylphenyl 5-phospho-alpha-D-ribofuranoside; beta-nicotinate D-ribonucleotide + 5,6-dimethylbenzimidazole -> nicotinate + alpha-ribazole 5'-phosphate; beta-nicotinate D-ribonucleotide + phenol -> nicotinate + phenyl 5-phospho-alpha-D-ribofuranoside
Specific activity: 0.019 µmol/min/mg (pH 9.0, 37°C)
Function: physiological function (the enzyme is involved in the biosynthesis of phenolic cobamides in Sporomusa ovata)
Subunits: heterodimer (1 * 36650 (ArsA) + 1 * 361800 (ArsB), calculated from sequence)
Molecular weight: 36650 Da (1 * 36650 (ArsA) + 1 * 361800 (ArsB), calculated from sequence); 66000 Da (gel filtration); 361800 Da (1 * 36650 (ArsA) + 1 * 361800 (ArsB), calculated from sequence)
pH optimum: 9
Names used: ArsAB